Compound: Protein N5-alkylglutamine
KEGG compound C03636

Properties
- Formula: C6H8N3O3R3

Reactions
- Protein glutamine + Alkylamine <=> Protein N5-alkylglutamine + Ammonia (R03983, EC 2.3.2.13)

Cross-references
- PubChem: 6419
